6alpha-Fluoropregn-4-ene-3,20-dione
KEGG compound C15127
Also called: 6alpha-Fluoroprogesterone

[Properties]
Formula: C21H29FO2
Exact mass: 332.2152
Mol weight: 332.4522

[Cross-references]
CAS: 2300-03-0
PubChem: 17396124
ChEBI: 79645
NIKKAJI: J66.981D
